YNCD0026W (SGD:S000006616)
GO-CAM causal activity model. Organism: Saccharomyces cerevisiae S288C.

Annotated activities:
- YNCD0026W acts in mitochondrial translation [PMID 17560369]
- YNCD0026W acts in translational elongation [PMID 9023104]
- YNCD0026W has triplet codon-amino acid adaptor activity [PMID 17560369]
Other statements:
- YNCD0026W (located in cytosol) [PMID 8915539]
- YNCD0026W (located in mitochondrion) [PMID 8915539]